Synaptotagmin-7 (gene SYT7, UniProt Q9R0N7, HMDBP13579); also called Synaptotagmin VII, SytVII

Organism: Mus musculus
Specific function: Ca(2+) sensor involved in Ca(2+)-dependent exocytosis of secretory and synaptic vesicles through Ca(2+) and phospholipid binding to the C2 domain. Ca(2+) induces binding of the C2-domains to phospholipid membranes and to assembled SNARE-complexes; both actions contribute to triggering exocytosis. SYT7 binds Ca(2+) with high affinity and slow kinetics compared to other synaptotagmins (PubMed:26738595). Involved in Ca(2+)-triggered lysosomal exocytosis, a major component of the plasma membrane repair (By similarity). Ca(2+)-regulated delivery of lysosomal membranes to the cell surface is also involved in the phagocytic uptake of particles by macrophages (PubMed:16982801, PubMed:21041449). Ca(2+)-triggered lysosomal exocytosis also plays a role in bone remodeling by regulating secretory pathways in osteoclasts and osteoblasts (PubMed:18539119). Involved in cholesterol transport from lysosome to peroxisome by promoting membrane contacts between lysosomes and peroxisomes: probably acts by promoting vesicle fusion by binding phosphatidylinositol-4,5-bisphosphate on peroxisomal membranes (PubMed:25860611). Acts as a key mediator of synaptic facilitation, a process also named short-term synaptic potentiation: synaptic facilitation takes place at synapses with a low initial release probability and is caused by influx of Ca(2+) into the axon terminal after spike generation, increasing the release probability of neurotransmitters (PubMed:24569478, PubMed:26738595). Probably mediates synaptic facilitation by directly increasing the probability of release (PubMed:26738595). May also contribute to synaptic facilitation by regulating synaptic vesicle replenishment, a process required to ensure that synaptic vesicles are ready for the arrival of the next action potential: SYT7 is required for synaptic vesicle replenishment by acting as a sensor for Ca(2+) and by forming a complex with calmodulin (PubMed:24569478). Also acts as a regulator of Ca(2+)-dependent insulin and glucagon secretion in beta-cells (PubMed:18308938, PubMed:19171650). Triggers exocytosis by promoting fusion pore opening and fusion pore expansion in chromaffin cells (PubMed:20956309). Also regulates the secretion of some non-synaptic secretory granules of specialized cells (By similarity).
Domains: C2 (PF00168)

Associated metabolites
Glucagon

Gene Ontology
Biological process: phagosome-lysosome fusion; regulation of synaptic vesicle endocytosis; phagocytosis; vesicle-mediated transport; calcium ion-dependent exocytosis; regulation of insulin secretion; calcium-dependent activation of synaptic vesicle fusion; vesicle-mediated cholesterol transport; synaptic vesicle recycling; short-term synaptic potentiation; regulation of phagocytosis; regulation of dopamine secretion; regulation of calcium ion-dependent exocytosis; regulation of bone remodeling; plasma membrane repair; calcium ion-regulated exocytosis of neurotransmitter; calcium ion regulated lysosome exocytosis; regulation of glucagon secretion; cellular response to calcium ion
Cellular component: peroxisome; peroxisomal membrane; early phagosome; presynaptic membrane; neuronal cell body; GABA-ergic synapse; dendrite; exocytic vesicle; lysosome; axon terminus; plasma membrane; cytosol; phagocytic vesicle membrane; integral to membrane; synaptic vesicle membrane; glutamatergic synapse; synaptic vesicle; lysosomal membrane
Molecular function: calcium ion binding; phosphatidylserine binding; clathrin binding; calmodulin binding; calcium-dependent phospholipid binding; phosphatidylinositol-4,5-bisphosphate binding; SNARE binding

References
PMID 15489334, PMID 21183079, PMID 19468303, PMID 24129315, PMID 10531343, PMID 12071850, PMID 10871604, PMID 11395007, PMID 12925704, PMID 16982801, PMID 17720139, PMID 18539119, PMID 19171650, PMID 21041449, PMID 20956309, PMID 24569478, PMID 25860611, PMID 30429473, PMID 20824061